L-arginine oxidase
Rhea reaction RHEA:51404

Enzyme classification: EC 1.4.3.25, L-arginine oxidase
Equation: L-arginine + O2 + H2O = 5-guanidino-2-oxopentanoate + H2O2 + NH4(+)
Left side:
- L-arginine [L-argininium(1+)]: CHEBI:32682; formula C6H15N4O2, charge 1; SMILES NC(=[NH2+])NCCC[C@H]([NH3+])C(=O)[O-]
- O2 [dioxygen]: CHEBI:15379; formula O2, charge 0; SMILES O=O
- H2O [water]: CHEBI:15377; formula H2O, charge 0; SMILES O
Right side:
- 5-guanidino-2-oxopentanoate [5-guanidino-2-oxopentanoic acid zwitterion]: CHEBI:58489; formula C6H11N3O3, charge 0; SMILES NC(=[NH2+])NCCCC(=O)C(=O)[O-]
- H2O2 [hydrogen peroxide]: CHEBI:16240; formula H2O2, charge 0; SMILES OO
- NH4(+) [ammonium]: CHEBI:28938; formula H4N, charge 1; SMILES [NH4+]
Reaction SMILES (left to right): NC(=[NH2+])NCCC[C@H]([NH3+])C(=O)[O-].O=O.[H]O[H]>>NC(=[NH2+])NCCCC(=O)C(=O)[O-].[H]OO[H].[H][N+]([H])([H])[H]
Status: approved, chemically balanced.
Gene Ontology function: GO:0001716 L-amino-acid oxidase activity
Cross-references: MetaCyc ARG-OXIDATION-RXN; KEGG R11604
Specific form of: an L-alpha-amino acid + O2 + H2O = a 2-oxocarboxylate + H2O2 + NH4(+) (RHEA:13781)

Enzymes curated in Swiss-Prot (18 proteins, 18 organisms):
- Agkistrodon laticinctus (Broad-banded copperhead) (Agkistrodon contortrix laticinctus): L-amino-acid oxidase (P0CC16; experimental; PMID:10441379)
- Bothrops jararaca (Jararaca) (Bothrops jajaraca): L-amino-acid oxidase (P0DI88; experimental; PMID:18346051, PMID:19101583)
- Bungarus fasciatus (Banded krait) (Pseudoboa fasciata): L-amino-acid oxidase (A8QL52; experimental; PMID:19393676)
- Calloselasma rhodostoma (Malayan pit viper) (Agkistrodon rhodostoma): L-amino-acid oxidase (P81382; experimental; PMID:8080286)
- Cerastes cerastes (Horned desert viper): L-amino acid oxidase (P0DQH9; experimental; PMID:30647580)
- Crotalus adamanteus (Eastern diamondback rattlesnake): L-amino-acid oxidase (O93364; experimental; PMID:6067195)
- Crotalus durissus terrificus (South American rattlesnake): L-amino acid oxidase bordonein-L (C0HJE7; experimental; PMID:31078582)
- Hebeloma cylindrosporum: L-amino-acid oxidase 4 (S4S6Z0; physiological direction left-to-right; experimental; PMID:30631897, PMID:32852125, PMID:39152524)
- Homo sapiens (Human): IL4I1, L-amino-acid oxidase (Q96RQ9; physiological direction left-to-right; experimental; PMID:26673964)
- Macrovipera lebetinus (Levantine viper) (Vipera lebetina): L-amino-acid oxidase (P81375; experimental; PMID:16828829)
- Naja kaouthia (Monocled cobra) (Naja siamensis): L-amino-acid oxidase (P0C2D4; experimental; PMID:1612186)
- Naja oxiana (Central Asian cobra) (Oxus cobra): L-amino-acid oxidase (P0DI91; experimental; PMID:18294891)
- Ophiophagus hannah (King cobra) (Naja hannah): L-amino-acid oxidase (P81383; experimental; PMID:2044840)
- Pseudomonas sp. (strain AIU 813): laao, L-amino acid oxidase/monooxygenase (W6JQJ6; experimental; PMID:22704811, PMID:24693490, PMID:29511608)
- Rhodococcus opacus (Nocardia opaca): L-amino acid oxidase (Q8VPD4; experimental)
- Vipera berus berus (Common viper): L-amino-acid oxidase (P0C2D7; experimental; PMID:16574513)
- Mus musculus (Mouse): Il4i1, L-amino-acid oxidase (O09046; physiological direction left-to-right; by similarity)
- Mus spretus (Western Mediterranean mouse) (Mus musculus spretus): Il4i1, L-amino-acid oxidase (O08615; physiological direction left-to-right; by similarity)

Literature: PMID:17542496, PMID:39152524, PMID:24738050, PMID:26672462, PMID:22490662
